Caption: Simplified reaction pathway proposed for the CH4‐NO reaction over the Pt/Al2O3 catalyst, based on the results of the contact time study
Paper: Low‐Temperature Initiation Enhances HCN and NH3 Formation From Methane and NO Over Pt/Al2O3
. Emika Yamashita, et al. Chemistry. 2026 Apr 16;32(24). PMC13290409, F1
Pathway figure: Low‐Temperature Initiation Enhances HCN and NH3 Formation From Methane and NO Over Pt/Al2O3
